Nod-like receptor (NLR) signaling
Homo sapiens pathway, WikiPathways WP288
Classified as: NOD-like receptor signaling pathway

Mammalian cells have evolved a set of specialized pattern recognition-molecules (PRMs) to detect conserved molecular motifs present on pathogens known as pathogen associated-molecular-patterns (PAMPs). NLR proteins (alternatively named NBD-LRR or CATERPILLER) represent one subclass of PRMs that have recently attracted much attention. Their cytoplasmic location differs from the classical PRMs which are mostly membrane spanning receptors (such as the Toll-like-receptors (TLRs) or lectins) and accordingly NLRs were proposed to be activated mainly by intracellular bacterial pathogens.

Interactions (the order is not curated; it follows the arrows of the diagram):
1. MDP leads to Nod2 (dashed line)
2. TriDAP leads to Nod1 (dashed line)
3. CARD -- CARD
4. Nod1 (CARD) leads to KD (CARD)
5. KD (CARD) leads to TAB1; TAB2 (TAK1 (MAP3K7))
6. TAB1; TAB2 (TAK1 (MAP3K7)) leads to MAPK
7. TAB1; TAB2 (TAK1 (MAP3K7)) leads to ERK (EPHB2)
8. TAB1; TAB2 (TAK1 (MAP3K7)) leads to JNK (MAPK8)
9. TAB1; TAB2 (TAK1 (MAP3K7)) leads to K63-linked Ub (IKKalpha (CHUK), NEMO (IKBKG), IKKbeta (IKBKB))
10. K63-linked Ub (IKKalpha (CHUK), NEMO (IKBKG), IKKbeta (IKBKB)) leads to Iأژآ؛Bأژآ± (RelA:p50 (CD40) complex)
11. Iأژآ؛Bأژآ± (RelA:p50 (CD40) complex) leads to degradation (dashed line)
12. Iأژآ؛Bأژآ± (RelA:p50 (CD40) complex) leads to transcription (dashed line)
13. DAMPS leads to NALP3 inflammasome (dashed line)
14. NALP3 inflammasome leads to IL-1أ¯آ؟آ½ and IL-18 (dashed line)
15. ERBB2IP (ERBIN) inhibits Nod2 (CARD)
16. Nod2 (CARD) leads to KD (CARD)

Genes and proteins (9): ERBIN, CHUK, IKBKG, RELA, MAPK8, EPHB2, MAP3K7, IKBKB, CD40

Metabolites: DAMPS, TriDAP, MDP

Diagram labels: Caspase-1; NALP3; RIP2; ASC; Inflammasome pathway
References:
- Meylan E et al. (2006) Intracellular pattern recognition receptors in the host response. Nature. PMID 16823444
- Mariathasan S et al. (2007) Inflammasome adaptors and sensors: intracellular regulators of infection and inflammation. Nat Rev Immunol. PMID 17186029
- Carneiro LA et al. (2008) Nod-like proteins in inflammation and disease. J Pathol. PMID 18161746
- Kufer TA (2008) Signal transduction pathways used by NLR-type innate immune receptors. Mol Biosyst. PMID 18414735
- Fritz JH et al. (2006) Nod-like proteins in immunity, inflammation and disease. Nat Immunol. PMID 17110941
- Shaw MH et al. (2008) NOD-like receptors (NLRs): bona fide intracellular microbial sensors. Curr Opin Immunol. PMID 18585455